A drug

Properties
- Formula: C230H317N72O123P19S15
- Exact mass: 7123.1589
- Mol weight: 7127.90
- Type: Nucleotide Antisense oligonucleotide
- Sequence: (3'-5') -mC=A-G=G-A=dT=dA=dmC=dA=dT=dT=dT=dmC=dT=dA=mC-A=G-mC=mU (X:2'-O-(2-methhoxyethyl) , dX:2'-deoxy, mX:5-methyl) (=bond:P-thio)

Efficacy
- Translation inhibitor

Diseases
- Amyotrophic lateral sclerosis (SOD1 mutated)

Targets
- SOD1* [HSA_VAR:6647v1] (mRNA)

Pathways of the targets
- Peroxisome (hsa04146)
- Longevity regulating pathway - multiple species (hsa04213)
- Amyotrophic lateral sclerosis (hsa05014)
- Pathways of neurodegeneration - multiple diseases (hsa05022)

Networks
- Amyotrophic lateral sclerosis (nt06464)

This drug is Tofersen (JAN/USAN/INN).
KEGG drug D11811
Also called: BIIB067; Qalsody (TN)

Classification
- Anatomical Therapeutic Chemical (ATC) classification > N NERVOUS SYSTEM > N07 OTHER NERVOUS SYSTEM DRUGS > N07X OTHER NERVOUS SYSTEM DRUGS > N07XX Other nervous system drugs > N07XX22 Tofersen
- USP drug classification > Central Nervous System Agents > Amyotrophic Lateral Sclerosis (ALS) Agents > Tofersen
- Therapeutic category of drugs in Japan > 1  Agents affecting nervous system and sensory organs > 11  Agents affecting central nervous system > 119  Miscellaneous > 1190  Miscellaneous
- Target-based classification of drugs > Enzymes > Oxidoreductases (EC1) > Superoxide dismutase > SOD1* [HSA_VAR:6647v1]
- New drug approvals in the USA [br08319.html] > New molecular entities and new therapeutic biological products
- New drug approvals in Europe [br08329.html] > European public assessment reports (EPAR) authorised medicine
- New drug approvals in Japan [br08318.html] > Drugs with new active ingredients
- New drug approvals in the USA, Europe and Japan [br08328.html] > Approval dates by FDA, EMA and PMDA
- Pharmacogenomic biomarkers [br08341.html] > Germline mutations in genetic disorder treatments

Comment
- Treatment of amyotrophic lateral sclerosis
- Therapeutic category: 1190
- ATC code: N07XX22
- Product: D11811<JP/US>

Cross-references
- CAS: 2088232-70-4
- PubChem: 405226676
